Mrpl10 (MGI:MGI:1333801)
Organism: Mus musculus
Type: Gene Ontology causal activity model

Annotated activities:
- Mrpl10 acts causally upstream of or within ribosome biogenesis [sequence similarity: PMID 9857009]
- Mrpl10 has structural constituent of ribosome [sequence similarity: PMID 9857009]
Other statements:
- Mrpl10 (located in mitochondrion) [high throughput direct assay: PMID 18614015]
- Mrpl10 (part of mitochondrial large ribosomal subunit) [sequence similarity: PMID 9857009]